Pathway figure: CD5 and B lymphocyte responses: multifaceted effects through multitudes of pathways and channels
Paper: CD5 and B lymphocyte responses: multifaceted effects through multitudes of pathways and channels. Taher E. Taher, et al. Cell Mol Immunol. 2020 Nov;17(11):1201-1203. PMC7784881, F1
Automatic matches of the figure's words to Homo sapiens gene names (unchecked): CD5, SYK, BCR, LYN, PLCG2, MTOR, IL10

Caption: Key signaling pathways modulated by CD5 expression in B cells. A schematic depicting key kinases and signaling pathways whose activities are modulated by CD5 expression in B cells. Only major targets that are influenced by CD5 expression are shown and are based on kinome array and Western blot analyses from our recent study and data from the literature. In addition to promoting IL-10 production and downregulating BCR-mediated signaling, CD5 induces activation of at least three signaling pathways that are key for cell survival, metabolism and cytokine, and autoantibody production, the MAPK (Ras/Erk) pathway, the Ca2+-calmodulin-calcineurin-NFAT pathway and the PI3K/Akt/mTOR pathway
